Diglucosyl-diacylglycerol biosynthesis in Acholeplasma laidlawii

Class: Glycolipid metabolism

Member: Processive diacylglycerol alpha-glucosyltransferase, gene dgs, UniProt Q8KQL6, EC 2.4.1.208, 2.4.1.337
  a 1,2-diacyl-sn-glycerol + UDP-alpha-D-glucose = a 1,2-diacyl-3-O-(alpha-D-glucopyranosyl)-sn-glycerol + UDP + H(+) [RHEA:47612] PMID:10220338, PMID:12464611, PMID:1533160
  a 1,2-diacyl-3-O-(alpha-D-glucopyranosyl)-sn-glycerol + UDP-alpha-D-glucose = a 1,2-diacyl-3-O-[alpha-D-glucosyl-(1-> 2)-alpha-D-glucosyl]-sn-glycerol + UDP + H(+) [RHEA:19165] PMID:10220338, PMID:12464611, PMID:1533160
  Cofactors: Mg(2+)
  Regulation: Activated by the negatively charged lipids phosphatidylglycerol (PG), cardiolipin (CL), nonbilayer-prone 1,3-DAG, 1,2-dioleoylphosphatidylglycerol (DOPG) and 1,2-dioleoylphosphatidylserine (DOPS). Inhibited by 1,2-diacyl-3-O-(alpha-D-galactopyranosyl)-sn-glycerol, 1,2-diacyl-3-O-[6-O-acyl(alpha-D-glucopyranosyl)]-sn-glycerol and 1,2-diacyl-3-O-[alpha-D-glucopyranosyl-(1->2)-O-(6-O-acyl-alpha-D-glucopyranosyl)]-sn-glycerol.
  Location: Cell membrane
